Curated chemical-gene interactions, Comparative Toxicogenomics Database
Organism: Homo sapiens

Interactions in context:
- [O(6)-benzylguanine co-treated with the compound] results in decreased expression of APAF1 mRNA (PMID 29666243)
- [O(6)-benzylguanine co-treated with the compound] results in decreased expression of BBC3 mRNA (PMID 29666243)
- [O(6)-benzylguanine co-treated with the compound] results in decreased expression of BID mRNA (PMID 29666243)
- [O(6)-benzylguanine co-treated with the compound] results in decreased expression of BTG2 mRNA (PMID 29666243)
- [O(6)-benzylguanine co-treated with the compound] results in increased expression of CCNA2 protein (PMID 29666243)
- [O(6)-benzylguanine co-treated with the compound] results in increased expression of CCNB1 protein (PMID 29666243)
- [O(6)-benzylguanine co-treated with the compound] results in decreased expression of CDKN1A mRNA (PMID 29666243)
- [O(6)-benzylguanine co-treated with the compound] results in decreased expression of CDKN1A protein (PMID 29666243)
- [O(6)-benzylguanine co-treated with the compound] results in decreased expression of PLK2 mRNA (PMID 29666243)
- [O(6)-benzylguanine co-treated with the compound] results in decreased expression of PMAIP1 mRNA (PMID 29666243)
- [O(6)-benzylguanine co-treated with the compound] results in increased expression of RB1 protein modified form (PMID 29666243)
- [O(6)-benzylguanine co-treated with the compound] results in decreased expression of SFN mRNA (PMID 29666243)
- [O(6)-benzylguanine results in increased susceptibility to the compound] which results in increased expression of TP53 mRNA mutant form (PMID 29666243)
- WRN protein results in decreased susceptibility to the compound (PMID 29616805)

Effects on cell and tissue processes:
- [O(6)-benzylguanine results in decreased DNA dealkylation involved in DNA repair] promotes the reaction [the compound results in increased DNA modification], in Lung, Cell Line, Tumor (PMID 29666243)
- the compound results in increased DNA modification, in Lung, Cell Line, Tumor (PMID 29666243)
- [the compound results in increased DNA modification] which results in decreased expression of PLK2 mRNA, in Lung, Cell Line, Tumor (PMID 29666243)
- [the compound results in increased DNA modification] which results in decreased mitotic G1/S transition checkpoint signaling, in Lung, Cell Line, Tumor (PMID 29666243)
- [O(6)-benzylguanine results in increased susceptibility to the compound] which results in decreased maintenance of transcriptional fidelity during transcription elongation by RNA polymerase II, in Lung, Cell Line, Tumor (PMID 29666243)
- [O(6)-benzylguanine co-treated with the compound] results in decreased mitotic G1/S transition checkpoint signaling, in Lung, Cell Line, Tumor (PMID 29666243)
- [O(6)-benzylguanine co-treated with the compound] results in increased negative regulation of cysteine-type endopeptidase activity involved in execution phase of apoptosis, in Lung, Cell Line, Tumor (PMID 29666243)
- [O(6)-benzylguanine co-treated with the compound] results in increased positive regulation of mitochondrial membrane potential, in Lung, Cell Line, Tumor (PMID 29666243)

Compound: O-(6)-methylguanine (MeSH C008449)
